Relations of Homo sapiens HSPA9 in Comparative Toxicogenomics Database, through Pathway Commons
Gene-to-gene relations here were derived automatically, often by joining two papers through a shared chemical. They need not mean that one gene acts on the other.

HSPA9 changes the state of AKT1 [PMID 33880675]; CREBBP [PMID 20199942]; RELA [PMID 20199942]; TP53 [PMID 20199942, 20375080].
HSPA9 controls consumption of N-nitrosodiethylamine [PMID 20375080, 22155302, 22973447].
HSPA9 controls expression of CDKN2A [PMID 17389721]; HAVCR1 [PMID 31369848]; HIF1A [PMID 33880675]; LONP1 [PMID 31369848]; MYC [PMID 33880675].
HSPA9 has its expression controlled by CAT [PMID 33880675]; ESR2 [PMID 20884965]; FGF2 [PMID 37664457]; INS [PMID 28628672]; NOG [PMID 27188386]; RELA [PMID 20199942, 22706169].
HSPA9 has its state changed by AHCY [PMID 18487201, 33751715]; ALDH2 [PMID 18232660, 25263579]; APP [PMID 17964426, 18232660]; BGN [PMID 18232660, 35234341]; CP [PMID 12572680, 18232660]; DDC [PMID 11445284, 33751715]; GH1 [PMID 17311540, 17324600, 33751715]; MTHFR [PMID 7647779, 19646848, 33751715]; OGA; OTUB1 [PMID 18232660, 35234341]; SLC10A1 [PMID 27129696, 32209977]; SLC7A11 [PMID 18232660, 35234341].
HSPA9 is affected by 1-naphthyl isothiocyanate [PMID 27344345]; 2,3,7,8-tetrachlorodibenzodioxine [PMID 16039398, 20159946, 20959002, 21570461, 22574217]; 2,4,6-tribromophenol [PMID 31675489]; 2,4-dibromophenyl 2,4,6-tribromophenyl ether [PMID 31675489]; 27-Hydroxycholesterol [PMID 33880675]; 3-isobutyl-1-methyl-7H-xanthine [PMID 28628672]; 4,4'-sulfonyldiphenol [PMID 34186270]; 4-hydroxynon-2-enal; 5-aza-2'-deoxycytidine [PMID 19294695]; Aroclor 1254 [PMID 17851650]; Arsenic [PMID 18414638, 19818359]; Bisphenol B [PMID 34186270]; FR900359 [PMID 37730182]; FREE Fe [PMID 12393473]; Glucose [PMID 24218232]; Iron [PMID 12393473]; L-ascorbic acid [PMID 19197388]; Lactic Acid [PMID 30851411]; N-methyl-4-phenylpyridinium [PMID 24675778]; Resveratrol [PMID 23557933, 24218232]; Selenium [PMID 19244175]; U0126 [PMID 12710931, 22706169]; Vitamin E [PMID 19244175]; acrolein [PMID 32699268]; acrylamide [PMID 32763439].
HSPA9 is affected by all-trans-retinoic acid [PMID 33167477]; alpha-pinene [PMID 32699268]; anthra[1,9-cd]pyrazol-6(2H)-one [PMID 22706169]; aristolochic acid A [PMID 33212167]; arsenite(3-) [PMID 20199942]; atrazine [PMID 22378314]; benzo[a]pyrene [PMID 27901495]; bisphenol A [PMID 21786754, 25181051, 28628672, 30903817, 31675489, 33670352 and 1 more]; cadmium atom [PMID 33040242]; cadmium dichloride [PMID 23828170, 24527689, 37385403]; caffeine [PMID 31195006]; chloropicrin [PMID 26352163]; clozapine [PMID 34122009]; cobalt dichloride [PMID 19320972, 24386269]; copper(II) oxide [PMID 25470785]; copper(II) sulfate [PMID 19549813]; coumestrol [PMID 19167446]; cyclosporin A [PMID 20106945, 25562108, 27344345, 27989131]; cylindrospermopsin [PMID 27494769]; decabromodiphenyl ether [PMID 31675489]; dexamethasone [PMID 28628672]; diallyl trisulfide [PMID 19550292]; disodium selenite [PMID 18175754]; dopamine [PMID 24675778]; dorsomorphin [PMID 27188386].
HSPA9 is affected by doxorubicin [PMID 17680992, 29803840]; efavirenz [PMID 28940366]; entinostat [PMID 26272509, 27188386]; enzyme inhibitor [PMID 23301498]; fluorescein 5-isothiocyanate; genistein [PMID 20884965]; homocysteine [PMID 33751715]; indirubin-3'-monoxime [PMID 18958680]; indometacin [PMID 28628672]; isotretinoin [PMID 20436886]; ivermectin [PMID 28942281, 32959892]; lead(II) chloride [PMID 24419708]; metformin [PMID 36764371]; methylmercury chloride [PMID 28001369]; methylparaben [PMID 31745603]; ochratoxin A [PMID 19051279, 31369848]; ozone [PMID 32699268]; paracetamol [PMID 25704631]; phorbol 13-acetate 12-myristate [PMID 18958680]; piroxicam [PMID 21858171]; pterostilbene [PMID 22450950]; ribonucleotide; rotenone [PMID 16565515]; sodium arsenite [PMID 16014739, 19072884, 20375080, 22706169, 24866292, 28595984 and 2 more]; sulforaphane.
HSPA9 is affected by sunitinib [PMID 31533062]; thapsigargin [PMID 21692457, 22378314, 28942281]; trichostatin A [PMID 19294695]; tunicamycin [PMID 22378314, 28942281]; urethane [PMID 28818685]; valproic acid [PMID 21318169, 23179753, 25979313, 26272509, 27188386, 29154799]; vanillic acid [PMID 36764371]; volatile organic compound [PMID 32699268]; vorinostat [PMID 20543569]; withaferin A [PMID 22973447, 25236891].
HSPA9 is in a complex with ITPR1; TP53; VDAC1.